alpha-D-Fucf-(1->3)-[beta-D-Fucf-(1->3)-beta-6DManHep-(1->3)]n-alpha-D-GlcNAc-PP-undecaprenol (cpd45531) in ModelSEED biochemistry

formula C108H179NO44P2R, charge -2; SMILES CC(=O)N[C@H]1[C@@H](OP(=O)([O-])OP(=O)([O-])OC/C=C(/C)CC/C=C(/C)CC/C=C(/C)CC/C=C(/C)CC/C=C(/C)CC/C=C(/C)CC/C=C(/C)CC/C=C(/C)CC/C=C(\C)CC/C=C(\C)CCC=C(C)C)O[C@H](CO)[C@@H](O)[C@@H]1O[C@@H]1O[C@H](CCO)[C@@H](O)[C@H](O[C@@H]2O[C@@H](C(C)O)[C@H](O[C@@H]3O[C@H](CCO)[C@@H](O)[C@H](O[C@@H]4O[C@@H](C(C)O)[C@H](O[C@@H]5O[C@H](CCO)[C@@H](O)[C@H](O[C@@H]6O[C@@H](C(C)O)[C@H](O*O[C@H]7O[C@@H](C(C)O)[C@H](O)[C@H]7O)[C@H]6O)[C@@H]5O)[C@H]4O)[C@@H]3O)[C@H]2O)[C@@H]1O

Synonyms: alpha-D-fucofuranosyl-(1->3)-[beta-D-fucofuranosyl-(1->3)-beta-6-deoxy-D-manno-heptosyl-(1->3)]n-N-acetyl-alpha-D-glucosaminyl-diphospho-ditrans,octacis-undecaprenol

MetaCyc E-coli-O52-O-antigen-intermediate

Formed in:
- H2O + dTDP-D-beta-fucofuranose + [beta-D-Fucf-(1->3)-beta-6DManHep-(1->3)]n-alpha-D-GlcNAc-PP-undecaprenol <=> 2 H+ + dTDP + alpha-D-Fucf-(1->3)-[beta-D-Fucf-(1->3)-beta-6DManHep-(1->3)]n-alpha-D-GlcNAc-PP-undecaprenol (rxn58671)
Consumed in:
- S-Adenosyl-L-methionine + alpha-D-Fucf-(1->3)-[beta-D-Fucf-(1->3)-beta-6DManHep-(1->3)]n-alpha-D-GlcNAc-PP-undecaprenol <=> S-Adenosyl-homocysteine + H+ + Escherichia coli serotype O:52 O antigen (rxn59802)